Pyridoxal 5'-phosphate salvage in Shewanella sediminis (strain HAW-EB3)

Class: Cofactor metabolism

Sub-pathway: pyridoxal 5'-phosphate from pyridoxamine 5'-phosphate
Step 1 of 1: Pyridoxine/pyridoxamine 5'-phosphate oxidase, gene pdxH (Ssed_2606), UniProt A8FWJ0, EC 1.4.3.5
  pyridoxamine 5'-phosphate + O2 + H2O = pyridoxal 5'-phosphate + H2O2 + NH4(+) [RHEA:15817]
  pyridoxine 5'-phosphate + O2 = pyridoxal 5'-phosphate + H2O2 [RHEA:15149]
  Cofactors: FMN
  Evidence for the pathway: by sequence model

Sub-pathway: pyridoxal 5'-phosphate from pyridoxine 5'-phosphate
Step 1 of 1: Pyridoxine/pyridoxamine 5'-phosphate oxidase, gene pdxH (Ssed_2606), UniProt A8FWJ0, EC 1.4.3.5
  pyridoxamine 5'-phosphate + O2 + H2O = pyridoxal 5'-phosphate + H2O2 + NH4(+) [RHEA:15817]
  pyridoxine 5'-phosphate + O2 = pyridoxal 5'-phosphate + H2O2 [RHEA:15149]
  Cofactors: FMN
  Evidence for the pathway: by sequence model
